# Sulfur relay system - Homo sapiens (human)
KEGG pathway hsa04122
Organism: Homo sapiens (human) (Eukaryotes > Animals > Mammals > Primates)
Class: Genetic Information Processing > Folding, sorting and degradation

Ubiquitin and ubiquitin-like proteins (Ubls) are signalling messengers that control many cellular functions, such as cell proliferation, apoptosis, and DNA repair. It is suggested that Ub-protein modification evolved from prokaryotic sulfurtransfer systems. Molybdenum cofactor (Moco) and thiamin are sulfur-containing cofactors whose biosynthesis includes a key sulfur transfer step that uses unique sulfur carrier proteins, MoaD and ThiS. Ubiquitin, MoaD, and ThiS are all structurally related proteins whose C-termini are activated through adenylation by homologous E1-like enzymes. s2T biosynthesis may share similar chemistry with Moco and thiamin synthesis. In Saccharomyces cerevisiae, Urm1 and Uba4 function as part of a ubl protein conjugation system, though they have sequence homology to bacterial sulfur-transfer enzymes and the ability to function in sulfur transfer.

[Interactions and regulation]
  NFS1 activates MPST/TST.
  MPST/TST activates MOCS3.
  CTU1 activates CTU2.
  NFS1 activates MOCS3.
  URM1 activates MOCS3.
  MOCS2 binds MOCS3.

[Genes]
  MOCS3 (27304): molybdenum cofactor synthesis 3 [K11996; EC 2.7.7.80, 2.8.1.11]
  CTU2 (348180): cytosolic thiouridylase subunit 2 [K14169]
  MOCS2 (4338): molybdenum cofactor synthesis 2 [K03635; EC 2.8.1.12]
  MPST (4357): mercaptopyruvate sulfurtransferase [K01011; EC 2.8.1.1, 2.8.1.2]
  TST (7263): thiosulfate sulfurtransferase [K01011; EC 2.8.1.1, 2.8.1.2]
  URM1 (81605): ubiquitin related modifier 1 [K12161]
  CTU1 (90353): cytosolic thiouridylase subunit 1 [K14168; EC 2.7.7.-]
  NFS1 (9054): NFS1 cysteine desulfurase [K04487; EC 2.8.1.7]

[Compounds on the reference map, across all species]
S-Adenosyl-L-methionine; L-Alanine; GTP; L-Cysteine; Thiamine; tRNA uridine; O-Acetyl-L-serine; Molybdopterin; tRNA containing 2-thiouridine; Molybdoenzyme molybdenum cofactor; Precursor Z

[Related pathways]
  Cysteine and methionine metabolism; Thiamine metabolism; Folate biosynthesis; Ubiquitin mediated proteolysis

[References]
  Noma A et al. Mechanistic characterization of the sulfur-relay system for eukaryotic 2-thiouridine biogenesis at tRNA wobble positions. Nucleic Acids Res 37:1335-52 (2009) doi:10.1093/nar/gkn1023
  Iyer LM et al. The prokaryotic antecedents of the ubiquitin-signaling system and the early evolution of ubiquitin-like beta-grasp domains. Genome Biol 7:R60 (2006) doi:10.1186/gb-2006-7-7-r60
  Schwarz G et al. Molybdenum cofactors, enzymes and pathways. Nature 460:839-47 (2009) doi:10.1038/nature08302
